Pathway figure: Antibody against CD44s Inhibits Pancreatic Tumor Initiation and Post-Radiation Recurrence in Mice
Paper: Antibody against CD44s Inhibits Pancreatic Tumor Initiation and Post-Radiation Recurrence in Mice. Ling Li, et al. Gastroenterology. ;146(4):1108-1118.e12. PMC3982149, F6
Automatic matches of the figure's words to Homo sapiens gene names (unchecked): H4C4, NANOG, STAT3, SOX2, XIAP, CCND1

Caption: H4C4 deactivates bulk tumor cell survival partly by inhibiting STAT3 signalling pathway, and reduces TICs and its capacity for tumor initiation by downregulating stem cell self-renewal genes Nanog/Sox2/Rex1.
